DAXX regulates metabolic pathways through nuclear and cytoplasmic mechanisms
DAXX in Metabolic, Aging, and Immune Regulation: Recent Insights. Jie Zhou, et al. Cells. 2026 Mar;15(5). PMC12984578, F3

DAXX regulates metabolic pathways through nuclear and cytoplasmic mechanisms. In the nucleus, DAXX cooperates with SREBP1/2 to enhance transcription of cholesterol and fatty acid synthesis enzymes, including HMGCR and HMGCS1. DAXX also modulates lipid metabolism in an androgen receptor-dependent context. In the cytoplasm, DAXX activates the AMPK-related kinase MPK38, promoting fatty acid oxidation. DAXX further participates in glucose metabolism by facilitating GLUT4 trafficking via the JNK1–KIF5B complex and suppressing hepatic gluconeogenesis through regulation of PEPCK and G6Pase. Under metabolic stress, cytoplasmic DAXX promotes p62-mediated Nrf2 activation by facilitating KEAP1 sequestration. Black arrows indicate the direction of the proposed pathway/relationship. Red T-bars denote inhibitory effects. ↑ and ↓ indicate increased and decreased levels, respectively. Colored panels are used to group functional modules for clarity and have no quantitative meaning

Candidate Homo sapiens genes, from OCR of the figure and alias matching: HK2, SQSTM1, DAXX, HMGCR, HMGCS1, FASN, AR, MICE
